# 3-aci-nitropropanoate oxidase
EC 1.7.3.5
Class: Oxidoreductases > Acting on other nitrogenous compounds as donors > With oxygen as acceptor
Systematic name: 3-aci-nitropropanoate:oxygen oxidoreductase
Also called: propionate-3-nitronate oxidase

Reaction
  3-aci-nitropropanoate + O2 + H2O = 3-oxopropanoate + nitrite + H2O2

Reactions in KEGG
  3-Oxopropanoate + Nitrite + Hydrogen peroxide <=> 3-aci-Nitropropanoate + Oxygen + H2O (R01609)

Substrates
  3-aci-nitropropanoate; O2; H2O

Products
  3-oxopropanoate; nitrite; H2O2

Comment
  A flavoprotein (FMN). The primary products of the enzymic reaction are probably the nitropropanoate free radical and superoxide. Also acts, more slowly, on 4-aci-nitrobutanoate.

History
  EC 1.7.3.5 created 1990

References
  Porter DJ and Bright HJ. Propionate-3-nitronate oxidase from Penicillium atrovenetum is a flavoprotein which initiates the autoxidation of its substrate by O2. J Biol Chem 262:14428-34 (1987) PMID:3667582
